A drug

## Properties
* Formula: C16H22N4O4S. 3H2O
* Exact mass: 420.1679
* Mol weight: 420.4811

## Efficacy
* Thyrotropin-releasing hormone receptor agonist

## Targets
* TRHR

The drug described above: Rovatirelin hydrate (JAN)
KEGG drug D10594
Also called: Rovatirelin trihydrate

## Classification
* Target-based classification of drugs > G Protein-coupled receptors > Rhodopsin family > Thyrotropin-releasing hormone > TRHR

## Cross-references
* PubChem: 254741556
